Curated chemical-gene interactions, Comparative Toxicogenomics Database
Organism: Mus musculus

The compound results in decreased expression of mRNA:
- Vegfa (PMID 24818384)

The compound results in decreased expression of protein:
- Vegfa (PMID 24818384)

Interactions in context:
- TRPM8 gene mutant form results in decreased susceptibility to the compound (PMID 29054683)
- [Resveratrol co-treated with the compound] results in decreased expression of VEGFA mRNA (PMID 24818384)
- [Resveratrol co-treated with the compound] results in decreased expression of VEGFA protein (PMID 24818384)

Effects on cell and tissue processes:
- the compound results in increased positive regulation of cytosolic calcium ion concentration, in Ganglia, Spinal, Sensory Receptor Cells, Cells, Cultured (PMID 29054683)
- TRPM8 gene mutant form inhibits the reaction [the compound results in increased positive regulation of cytosolic calcium ion concentration], in Ganglia, Spinal, Sensory Receptor Cells, Cells, Cultured (PMID 29054683)

Compound: Praziquantel (MeSH D011223)
